MRPL11 (SGD:S000002361)
Organism: Saccharomyces cerevisiae S288C
Type: Gene Ontology causal activity model

Annotated activities:
- MRPL11 acts in mitochondrial translation [curator inference: PMID 9151978]
- MRPL11 has structural constituent of ribosome [direct assay: PMID 9151978]
Other statements:
- MRPL11 (located in mitochondrion) [high throughput direct assay: PMID 16823961]
- MRPL11 (part of mitochondrial large ribosomal subunit) [direct assay: PMID 9151978]